Receptor-interacting protein kinase 1 (RIPK1) as a therapeutic target
Receptor-interacting protein kinase 1 (RIPK1) as a therapeutic target. Lauren Mifflin, et al. Nat Rev Drug Discov. 2020 Jul 15 :1-19. PMC7362612, F1

Complex I: stimulation of TNFR1 by TNF promotes the formation of an intracellular signalling complex associated with the death domain of trimerized TNFR1 that recruits two death domain-containing proteins: adaptor protein TRADD and receptor-interacting serine/threonine-protein kinase 1 (RIPK1). TRADD recruits E3 ubiquitin ligases cIAP1/2 and XIAP to perform K63 ubiquitylation of complex I, including RIPK1 K377, which in turn recruits the LUBAC complex, comprised of HOIP, HOIL1 and SHARPIN. LUBAC mediates linear (M1) ubiquitylation of RIPK1. Deubiquitinase CYLD and its adaptor protein SPATA2 modulate M1/K63 ubiquitylation of RIPK1. M1 deubiquitinase OTULIN activates LUBAC. K63 ubiquitin chains on RIPK1 recruit TAB2/3 and TAK1. M1 ubiquitin chains on RIPK1 recruit the NEMO–IκB kinase (IKK) complex, TBK1, A20, ABIN1 (A20 binding inhibitor of NF-κB-1) and OPTN. A20 in complex I suppresses the activation of RIPK1 kinase. NF-κB activation: activation of TAK1 and the IKKs promote NF-κB pathway activation to mediate transcription of both pro-inflammatory and pro-survival genes, including A20, which modulates the ubiquitylation of RIPK1 to control its activation, and cellular FLICE-like inhibitory protein (cFLIP), which modulates activation of caspase 8 (Casp8). RIPK1-dependent apoptosis (RDA): activation of TNFR1 under A20, ABIN1, cIAP1/2, NEMO, TBK1, IKK or TAK1-deficient conditions leads to RIPK1 kinase activation. Activated RIPK1 binds to FADD and Casp8 to form complex IIa and promote activation of caspases and apoptosis. Increased levels of A20 promote the activation of RIPK1 in complex IIa. Necroptosis: inhibition of Casp8-mediated cleavage of RIPK1 promotes RIPK1 dimerization via the C-terminal death domain, which leads to its activation and the subsequent formation of the necrosome (complex IIb) comprised of RIPK1, FADD, Casp8, RIPK3 and mixed-lineage kinase domain-like pseudokinase (MLKL), which in turn executes necroptosis. : when the NF-κB pathway is inhibited, TNF stimulation can promote the formation of a cytosolic complex with FADD and Casp8 to mediate apoptosis independent of RIPK1. P, phosphate; RIPK1i, RIPK1 inhibitor; Ub, ubiquitin. Adapted from ref., Springer Nature Limited.

Text mining of the figure suggests these Homo sapiens genes: TNF, TRADD, TRAF2, TRAF1, RIPK1, XIAP, OPTN, SPATA2, SHARPIN, CYLD, TBK1, TBKBP1, TAB2, TAB3, OTULIN, RIPK3, FADD, CASP8, PELI1
